Members of one enzyme class:

- arsenate reductase (azurin). 2 oxidized [azurin] + arsenite + H2O = 2 reduced [azurin] + arsenate + 3 H(+)

These make up enzyme class EC 1.20.9.-: Oxidoreductases > Acting on phosphorus or arsenic in donors > With a copper protein as acceptor.
